Reactions of a pathway with the enzymes measured for them
1. H2O + Trihexosylceramide <-> alpha-D-Galactose + beta-D-Galactosyl-1,4-beta-D-glucosylceramide
   alpha-N-acetylgalactosaminidase (EC 3.2.1.49): Homo sapiens NAGA (P17050)
   alpha-galactosidase (EC 3.2.1.22): Homo sapiens GLA (P06280)

Pathway: Glycosphingolipid biosynthesis - globo series (SABIO-RK).
Class: Glycan Biosynthesis and Metabolism